MNXR195860: R05545

Reaction: 1-Formyl-2-indanone (MNXM1370492) + H2O (WATER) = CO2 (MNXM13) + indan-2-one (MNXM5181) + 2 e(-) (MNXM861)
Not balanced or not checked.
Compounds:
- 1-Formyl-2-indanone (MNXM1370492; seedM:cpd04861), C10H8O2, charge 0, SMILES O=CC1=C(O)CC2=CC=CC=C21
- H2O (WATER; mnx:WATER), H2O, charge 0, SMILES [H]O[H]
- CO2 (MNXM13; chebi:16526), CO2, charge 0, SMILES O=C=O
- indan-2-one (MNXM5181; chebi:27930), C9H8O, charge 0, SMILES O=C1CC2=CC=CC=C2C1
- e(-) (MNXM861; chebi:10545)

The same reaction in each source database:
- ModelSEED rxn11658 (R05545): H2O + 1-Formyl-2-indanone = CO2 + 2 H+ + 2-Indanone + 2 e-
